Reaction: (1R,5S)-carveol (MNXM1371223) + NADP(+) (MNXM5) = NADPH (MNXM738702) + Phellandral (MNXM74856)
Not balanced or not checked.

The same reaction in each source database:
- ModelSEED: NADP + H+ + (+)-trans-Carveol = NADPH + 4-isopropylcyclohexenecarbaldehyde

Names: alcohol dehydrogenase [NAD(P)+]; ALCOHOL-DEHYDROGENASE-NADP+-RXN.c.metaexp.CPD-12467_CPD-260_NADP_NADPH; alcohol dehydrogenase [NAD(P)]; alcohol:NAD(P)+ oxidoreductase; aldehyde reductase (NADPH/NADH); retinal reductase; alcohol dehydrogenase [NAD(P)(+)]
EC numbers: 1.1.1.71 (alcohol dehydrogenase [NAD(P)(+)])
Source identifiers: ModelSEED rxn35880
MetaNetX MNXR181216
